ubiquinol-9 biosynthesis (prokaryotic) (MetaCyc pathway)

10 reactions in ModelSEED biochemistry, ordered through shared intermediates.

1. 4-Hydroxybenzoate + Solanesyl diphosphate => PPi + Nonaprenyl-4-hydroxybenzoate
  solanesyl-diphosphate:4-hydroxybenzoate nonaprenyltransferase, rxn05034; EC 2.5.1.39
2. H+ + Nonaprenyl-4-hydroxybenzoate => CO2 + 2-nonaprenylphenol
  RXN-9238.c, rxn13044; EC 4.1.1.-, 4.1.1.98
3. NADPH + O2 + H+ + 2-nonaprenylphenol => H2O + NADP + 2-nonaprenyl-6-hydroxyphenol
  RXN-9239.c, rxn25466; EC 1.14.13.-
4. S-Adenosyl-L-methionine + 2-nonaprenyl-6-hydroxyphenol <=> S-Adenosyl-homocysteine + H+ + 2-methoxy-6-(all-trans-nonaprenyl)phenol
  RXN-9240.c, rxn22483; EC 2.1.1.222
5. O2 + 2 H+ + 2-methoxy-6-(all-trans-nonaprenyl)phenol => H2O + 2-methoxy-6-all trans-nonaprenyl-2-methoxy-1,4-benzoquinol
  RXN-9241.c, rxn25468; EC 1.14.3.-
6. S-Adenosyl-L-methionine + 2-methoxy-6-all trans-nonaprenyl-2-methoxy-1,4-benzoquinol <=> S-Adenosyl-homocysteine + H+ + 2-nonaprenyl-3-methyl-6-methoxy-1,4-benzoquinol
  RXN-9242.c, rxn22111; EC 2.1.1.201
7. NADH + O2 + H+ + 2-nonaprenyl-3-methyl-6-methoxy-1,4-benzoquinol => H2O + NAD + 3-demethylubiquinol-9
  RXN-9243.c, rxn25469; EC 1.14.-.-
8. S-Adenosyl-L-methionine + 3-demethylubiquinol-9 <=> S-Adenosyl-homocysteine + H+ + ubiquinol(9)
  3-Demethylubiquinone-9 3-O-methyltransferase, rxn17428; EC 2.1.1.64
9. NADPH + O2 + H+ + 2-methoxy-6-(all-trans-nonaprenyl)phenol => H2O + NADP + 2-methoxy-6-all trans-nonaprenyl-2-methoxy-1,4-benzoquinol
  unnamed reaction, rxn41388; EC 1.14.13.M56
10. O2 + 2-nonaprenyl-3-methyl-6-methoxy-1,4-benzoquinol + Donor-H2 <=> H2O + Acceptor + 3-demethylubiquinol-9
  unnamed reaction, rxn44980

Classes: Ubiquinol Biosynthesis; Quinol and Quinone Biosynthesis; Cofactor, Prosthetic Group, Electron Carrier, and Vitamin Biosynthesis